N-succinylamino acid racemase (type 2) (EC 5.1.1.-): catalytic mechanism

Enzymes in the N-succinylamino acid racemase 2 (NSAR2) family catalyse the racemisation of N-succinyl arginine/lysine. Enzymes in this family are highly similar to enzymes in the dipeptide epimerase family. The experimentally characterised enzyme from Bacillus cereus has been shown to catalyse the epimerisation of certain dipeptides, but at a substantially lower rate than the racemisation of N-succinyl arginine/lysine. Although the reaction catalysed by this family is similar to that catalysed by the NSAR family (differing only in the preference of N-succinyl arginine/lysine for NSAR2 versus N-succinyl hydrophobic amino acids for NSAR), phylogenetic analysis suggests that these two families have independent evolutionary origins within the enolase superfamily. Not surprisingly, the amino acids responsible for substrate recognition appear to differ between the two families.
Reference protein: N-succinyl-L-Arg/Lys racemase, BC_0371 (Q81IL5) of Bacillus cereus (strain ATCC 14579 / DSM 31 / CCUG 7414 / JCM 2152 / NBRC 15305 / NCIMB 9373 / NCTC 2599 / NRRL B-3711)
Reaction: N-succinyl-L-amino acid residue (CHEBI:85535) => N-succinyl-D-amino acid (CHEBI:85536)

Catalytic residues:
- Asp191 (Asp191 in PDB 2p8b chain A, CATH 3.20.20.120): metal ligand
- Glu218 (Glu218 in PDB 2p8b chain A, CATH 3.20.20.120): metal ligand
- Asp243 (Asp243 in PDB 2p8b chain A, CATH 3.20.20.120): metal ligand
- Lys163 (Lys163 in PDB 2p8b chain A, CATH 3.20.20.120): proton shuttle (general acid/base)
- Lys267 (Lys267 in PDB 2p8b chain A, CATH 3.20.20.120): proton shuttle (general acid/base)

Mechanism proposal 1 (rating 3 of 3): Thought to proceed via a two-base 1,1-proton transfer mechanism highly similar to other reactions in this subgroup of Enolase Superfamily members, which includes NSAR, MLE and dipeptide epimerases. The general acid/bases are proposed to be two lysine residues that reside on opposite sides of the substrate.
Step 1. 
References: Prediction and assignment of function for a divergent N-succinyl amino acid racemase. (PMID:17603539)
